Pathway figure: Current Advances in the Sustainable Conversion of 5‐Hydroxymethylfurfural into 2,5‐Furandicarboxylic Acid
Paper: Current Advances in the Sustainable Conversion of 5‐Hydroxymethylfurfural into 2,5‐Furandicarboxylic Acid. Grazia Totaro, et al. ChemSusChem. 2022 Jul 7;15(13):e202200501. PMC9400982, SF4

Caption: Multi‐enzyme cascade pathway for FDCA synthesis.
